# Dicarboxylic acids and derivatives

SwissLipids class SLM:000508823.
Parent class: Fatty acyls and derivatives
ChEBI: CHEBI:131927
Lipid structures in the class: 6